Timd2 (MGI:MGI:2159681)
GO-CAM causal activity model. Organism: Mus musculus.

Annotated activities:
- Timd2 has ferritin receptor activity [direct assay: PMID 21886823]
- Timd2 acts causally upstream of or within iron ion transport [direct assay: PMID 21886823]
Other statements:
- Timd2 (located in cell surface) [direct assay: PMID 21886823]